MNXR135721: acyl-[acyl-carrier-protein] synthetase  (n-C10:0)

Reaction: decanoate + ATP + ACP = diphosphate + AMP + Decanoyl-ACP
Not balanced or not checked.
Compounds:
- decanoate (MNXM1043; chebi:27689), C10H19O2, charge -1, SMILES CCCCCCCCCC(=O)[O-]
- ATP (MNXM3; chebi:30616), C10H12N5O13P3, charge -4, SMILES NC1=NC=NC2=C1N=CN2[C@@H]1O[C@H](COP(=O)([O-])OP(=O)([O-])OP(=O)([O-])[O-])[C@@H](O)[C@H]1O
- ACP (MNXM740696; seedM:cpd11493)
- diphosphate (MNXM11; chebi:33019), HO7P2, charge -3, SMILES [H]OP(=O)([O-])OP(=O)([O-])[O-]
- AMP (MNXM728294; chebi:456215), C10H12N5O7P, charge -2, SMILES NC1=NC=NC2=C1N=CN2[C@@H]1O[C@H](COP(=O)([O-])[O-])[C@@H](O)[C@H]1O
- Decanoyl-ACP (MNXM728618; seedM:cpd11474)
EC numbers: 6.2.1.20 (long-chain-fatty-acid--[acyl-carrier-protein] ligase)

The same reaction in each source database:
- ModelSEED rxn08021 (acyl-[acyl-carrier-protein] synthetase  (n-C10:0); AACPS8; acyl-[acyl-carrier-protein] synthetase (n-C10:0)): ATP + Decanoate + ACP = PPi + AMP + H+ + Decanoyl-ACP
